D-galactose detoxification

Organisms with evidence: Arabidopsis thaliana col, Cucumis melo, Cucumis sativus, Glycine max, Oryza sativa, Vicia faba
Source: MetaCyc

Reactions in order:
1. α-D-galactopyranose + ATP <=> H+ + α-D-galactose 1-phosphate + ADP (EC 2.7.1.6; GALACTOKIN-RXN)
   enzyme: galactokinase [Thermotoga maritima], encoded by galK (TM_1190)
   enzyme: galactokinase, gene not recorded; activated by Mn2+, Mg2+, Co2+; inhibited by ADP (noncompetitive), Zn2+, Hg2+, Cu2+, α-D-galactose 1-phosphate (competitive)
   enzyme: galactokinase [Homo sapiens], encoded by GALK1 (P51570); located in cytoplasm
   enzyme: galactokinase [Cucumis melo], encoded by GALK (B6V3B9)
   enzyme: galactokinase [Escherichia coli], encoded by galK (b0757); cofactors: Mg2+; activated by 2-mercaptoethanol; located in cytosol
   enzyme: galactokinase [Arabidopsis thaliana], encoded by AGK1 (At3g06580)
2. H+ + α-D-galactose 1-phosphate + UTP <=> UDP-α-D-galactose + diphosphate (EC 2.7.7.64, 2.7.7.10; UTPHEXPURIDYLYLTRANS-RXN)
   enzyme: galactose-1-phosphate uridylyltransferase [Thermotoga maritima], encoded by galT (TM_1191)
   enzyme: UDP-galactose pyrophosphorylase [Leishmania major], encoded by USP (D3G6S4)
   enzyme: UDP-galactose pyrophosphorylase, gene not recorded; inhibited by diphosphate (noncompetitive)
   enzyme: UDP-galactose pyrophosphorylase, gene not recorded
   enzyme: UDP-D-galactose pyrophosphorylase [Arabidopsis thaliana], encoded by AT5G52560 (At5g52560)
   enzyme: UDP-D-galactose pyrophosphorylase [Pisum sativum], encoded by USP (Q5W915)
   enzyme: UDP-galactose/glucose pyrophosphorylase [Cucumis melo], encoded by UGGPase (Q0GZS3)
3. UDP-α-D-galactose <=> UDP-α-D-glucose (EC 5.1.3.2; UDPGLUCEPIM-RXN)
   enzyme: UDP-glucose-4-epimerase [Streptococcus thermophilus], encoded by galE (P21977)
   enzyme: UDP-galactose 4-epimerase [Homo sapiens], encoded by GALE (Q14376); cofactors: NAD+
   enzyme: UDP-glucose 4-epimerase [Escherichia coli], encoded by galE (b0759); cofactors: NAD+; inhibited by UMP (competitive), UDP-α-D-fucopyranose (competitive), 8-anilinonaphthalenesulfonate (competitive), p-(bromoacetamido)phenyl uridyl pyrophosphate (irreversible), P1-uridyl-P2-phenyl diphosphate (competitive), uridine-5'-diphosphate chloroacetol, uridine-5'-diphosphate bromoacetol, P1-uridyl-P2-methyl diphosphate; located in cytosol
   enzyme: UDP-glucose 4-epimerase [Aspergillus fumigatus], encoded by uge5 (Q4WV46)
   enzyme: UDP-galactose 4-epimerase [Mycobacterium tuberculosis], encoded by galE1 (Rv3634c); cofactors: NAD+; located in cytosol, inner membrane (sensu Actinobacteria)
   enzyme: UDP-galactose 4-epimerase [Bacillus subtilis], encoded by galE (BSU38860)
   enzyme: UDP-D-glucose/UDP-D-galactose 4-epimerase [Arabidopsis thaliana], encoded by UGE1 (At1g12780); cofactors: NAD+; inhibited by NADPH, UDP, UDP-α-D-glucuronate, UDP-L-arabinose, NADH, UDP-N-acetyl-α-D-glucosamine, UDP-α-D-xylose
   enzyme: UDP-galactose 4-epimerase, gene not recorded; cofactors: NAD+; inhibited by NADH (competitive)
   enzyme: UDP-glucose 4-epimerase [Emericella nidulans], encoded by ugeA (C8VAU8); located in cytoplasm

Genes (14): galK, GALK1, GALK, AGK1, galT, USP, AT5G52560, UGGPase, galE, GALE, uge5, galE1, UGE1, ugeA

Identifier: PWY-3821
Synonyms: UDP-D-galatose biosynthesis (from D-galactose)
Pathway class: Detoxification
Linked pathways: UDP-α-D-glucose -> UDP-alpha-D-xylose biosynthesis -> sucrose biosynthesis I (from photosynthesis)
Expected taxonomic range: Embryophyta
References: PMID 9225860, 12419184, 15134748

Summary:
Free galactose and its derivatives are toxic to plants even at low concentrations [Ordin57]. This has been shown to be due to the inhibition of glucose incorporation into cellulose, which in turn results in an inhibition of elongation of growth.

The molecular basis of galactose toxicity is unclear. Feeding inhibitory concentrations of external galactose to intact roots is linked to an increase in galactose-1-phosphate but a decrease of UDP-galactose. It was shown that galactose-1-phosphate can act as a competitive inhibitor of UTP:glucose-1-phosphate uridyl transferase thereby inhibiting the formation of UDP-glucose, a precursor of cellulose biosynthesis (note that it was subsequently argued that the concentration of galactose-1-phosphate used in the experiment is unlikely to be physiological [PMID 9225860].

Other studies using galactose-resistant cell lines proposed that UDP-galactose is the main toxic metabolite (resistant lines were characterized by increased levels of UDP-galactose-4-epimerase) [Maretzki78]. Irrespective of the exact mode of toxicity, plants must exercise a tight control over the levels of free galactose and its phosphorylated derivatives. Although galactose degradation is often understood to occur via the transfer of the UDP moiety of UDP-glucose to galactose-1-phosphate to form UDP-galactose (Leloir pathway, see galactose degradation I (Leloir pathway)), the degradation of galactose has also been shown to occur in plants via the conversion of galactose-1-phosphate to UDP-galactose by an uridyltransferase, using UTP as uridine diphosphate source. The uridylation of galactose-1-phosphate is followed by the epimerization of UDP-galactose into UDP-glucose which is thought to play a central role as 'branch point' metabolite (formation of glucose-1-phosphate for energy needs, synthesis of transportable sucrose, or cell-wall synthesis in developing seedlings).
